A compound

[Properties]
Formula: C14H8N2O4
Exact mass: 268.0484
Mol weight: 268.22

[Reactions]
5,10-Dihydrophenazine-1,6-dicarboxylate + Oxygen <=> this compound + Hydrogen peroxide (R11575)

[Pathways]
Phenazine biosynthesis (map00405)
Biosynthesis of secondary metabolites (map01110)

This compound is Phenazine-1,6-dicarboxylic acid.
KEGG compound C12119
Also called: Phenazine-1,6-dicarboxylate

[Cross-references]
CAS: 23462-25-1
PubChem: 14266
PDB-CCD: PXC[PDBj]
NIKKAJI: J88.166J
